TAS2R20: pathway-derived functional interactions
Reactome functional interaction network. Organism: Homo sapiens.

TAS2R20 is functionally linked, without direction, to [same complex, shared input] GNAI1, GNAI2, GNAI3, GNAT3, GNB1, GNG2.
TAS2R20 is functionally linked, without direction, to [same complex] GNB3, GNG13.
TAS2R20 is inhibited by (-) [inhibition] GPSM1, GPSM3.